PFKM (Homo sapiens): relations recorded in PathBank
The pairs below are inferred automatically from reactions and complexes. Any citations are for those, not for the pair itself.

PFKM catalyses a step that follows the step catalysed by FBP1; TALDO1 [PMID 2960695, 4241008, 6444721, 6451249, 7825568, 8117307 and 3 more]; TKT [PMID 2960695, 4241008, 6444721, 6451249, 7825568, 8117307 and 2 more].
PFKM catalyses a step that precedes the step catalysed by ALDOB [PMID 340460, 2115809, 2469152, 2923620, 2960695, 2996495 and 20 more]; FBP1.